Text mining of the figure suggests these Homo sapiens genes: TIGIT, CD226, CD96
Text mining of the figure suggests these Mus musculus genes: sy, Tigit, Cd226, Cd96

Caption: CD112/CD155 and CD226/TIGIT/CD112R/CD96 pathway: CD226, TIGIT, CD112R, and CD96 on T and NK cells bound with their ligands CD112 and CD155 on tumor cells with different affinity. Upon binding, residues in cytoplasmic tails of CD226, CD112R, TIGIT, and CD96 were phosphorylated and produced co-stimulatory or co-inhibitory signals. (reviewed elsewhere [])
Paper: The CD112R/CD112 axis: a breakthrough in cancer immunotherapy. Taofei Zeng, et al. J Exp Clin Cancer Res. 2021;40:285. PMC8431939, F3
Pathway figure: CD112R/CD112 axis: a breakthrough in cancer immunotherapy
